# C1y-C1y:O1a+*-*+O2x:C1x+O2x-C1x+O2x; O1a-O2x:*-C1y:C1y-C1y
KEGG reaction class RC01013 (atom-type changes at the reaction centre, the different atoms and the matched atoms)

[Substrate-product pairs]
  Thromboxane A2 / Thromboxane B2

[Reactions]
  Thromboxane A2 + H2O <=> Thromboxane B2 (R03878)

[Pathways]
  Arachidonic acid metabolism (rn00590)
  Metabolic pathways (rn01100)
